valinomycin biosynthesis

Organisms with evidence: not recorded in this copy
Source: MetaCyc
The source copy stores no step order; order and directions below are inferred from shared metabolites.

Reactions in order:
1. 2 D-Hiv-D-Val-L-Lac-L-Val-[valyl-carrier protein] + D-Hiv-D-Val-L-Lac-L-Val-[thioesterase domain] => (D-Hiv-D-Val-L-Lac-L-Val)3-[thioesterase domain] + 2 holo-[valyl-carrier protein] (RXN-22856)
   enzyme: dodecadepsipeptide synthase, gene not recorded
   follows step 8, 3
2. (D-Hiv-D-Val-L-Lac-L-Val)3-[thioesterase domain] => valinomycin + a terminal thioesterase domain (RXN-22840)
   enzyme: valinomycin synthase, gene not recorded
3. D-Hiv-D-Val-L-Lac-L-Val-[valyl-carrier protein] + a terminal thioesterase domain => D-Hiv-D-Val-L-Lac-L-Val-[thioesterase domain] + a holo-[valyl-carrier protein] (RXN-22855)
   enzyme: tetradepsipeptide transferase, gene not recorded
   follows step 8
4. a holo-[valyl-carrier protein] + L-valine + ATP => an L-valyl-[valyl-carrier protein] + AMP + diphosphate (EC 6.2.1.-; RXN-22843)
   enzyme: L-valine carrier protein, gene not recorded
   follows step 8, 1
5. a holo-[valyl-carrier protein] + L-valine + ATP => a D-valyl-[valyl-carrier protein] + AMP + diphosphate (EC 6.2.1.-; RXN-22846)
   enzyme: D-valine carrier protein, gene not recorded
   follows step 8, 3, 1
6. 3-methyl-2-oxobutanoate + a holo-[3-methyl-2-oxobutanoyl-carrier protein] + ATP + NADPH + H+ => a (2R)-2-hydroxy-3-methylbutanoyl-[3-methyl-2-oxobutanoyl-carrier protein] + AMP + diphosphate + NADP+ (EC 6.2.1.-; RXN-22849)
   enzyme: 3-methyl-2-oxobutanoate carrier-protein, gene not recorded
   follows step 8
7. pyruvate + a holo-[pyruvoyl-carrier protein] + ATP + NADPH + H+ => an S-lactoyl-[pyruvoyl-carrier protein] + AMP + diphosphate + NADP+ (EC 6.2.1.-; RXN-22853)
   enzyme: pyruvate 2-reductase, gene not recorded
   follows step 8
8. a (2R)-2-hydroxy-3-methylbutanoyl-[3-methyl-2-oxobutanoyl-carrier protein] + a D-valyl-[valyl-carrier protein] + an S-lactoyl-[pyruvoyl-carrier protein] + an L-valyl-[valyl-carrier protein] => D-Hiv-D-Val-L-Lac-L-Val-[valyl-carrier protein] + a holo-[3-methyl-2-oxobutanoyl-carrier protein] + a holo-[pyruvoyl-carrier protein] + a holo-[valyl-carrier protein] + 2 H+ (RXN-22841)
   enzyme: valinomycin tetradepsipeptide synthase, gene not recorded
   follows step 4, 5, 6

Identifier: PWY-8336
Pathway class: Antibiotic Biosynthesis
Expected taxonomic range: Actinobacteria
